Candidate Homo sapiens genes, from OCR of the figure and alias matching: EZH2, YY1, PAX7, CTNNB1, MYF5, IGF1, ACTN1, CKM, MYOG, CARM1

Caption: Cell signaling pathways in the epigenetic regulation of myogenesis. p38α/β MAPK, p38γ MAPK, IGF1/Pi3K/AKT, CaMK, Wnt/β-catenin, and nNOS signaling either inactivates (marked red) or activates (marked green) downstream targets, dependent on the stage of the muscle formation. The consequences following particular signaling events and the final impact on myogenesis (in italics) are listed below the name of each signaling pathway
Paper: Epigenetic modifications in muscle regeneration and progression of Duchenne muscular dystrophy. Anna Rugowska, et al. Clin Epigenetics. 2021;13:13. PMC7814631, F6
Pathway figure: Cell signaling pathways in the epigenetic regulation of myogenesis
